# RAFFAELE_EXP.1_90-105MN_MYB30OX/WT_UP

Organism: Arabidopsis thaliana
Source: PlantGSEA

Significantly induced-regulated in 90-105mn / Exp.1 upon inoculated MYB30ox compared to inoculated wild-type (Table S1 PubmedID:18326828)

Plant immune responses to pathogen attack include the hypersensitive response (HR), a form of programmed cell death occurring at invasion sites. We previously reported on Arabidopsis thaliana MYB30, a transcription factor that acts as a positive regulator of a cell death pathway conditioning the HR. Here, we show by microarray analyses of Arabidopsis plants misexpressing MYB30 that the genes encoding the four enzymes forming the acyl-coA elongase complex are putative MYB30 targets. The acyl-coA elongase complex synthesizes very-long-chain fatty acids (VLCFAs), and the accumulation of extracellular VLCFA-derived metabolites (leaf epidermal wax components) was affected in MYB30 knockout mutant and overexpressing lines. In the same lines, a lipid extraction procedure allowing high recovery of sphingolipids revealed changes in VLCFA contents that were amplified in response to inoculation. Finally, the exacerbated HR phenotype of MYB30-overexpressing lines was altered by the loss of function of the acyl-ACP thioesterase FatB, which causes severe defects in the supply of fatty acids for VLCFA biosynthesis. Based on these findings, we propose a model in which MYB30 modulates HR via VLCFAs by themselves, or VLCFA derivatives, as cell death messengers in plants

Genes (112):
- WRKY48 (WRKY DNA-binding protein 48)
- SS2 (strictosidine synthase 2)
- AGP12 (arabinogalactan protein 12)
- AT4G35320 (uncharacterized protein)
- AT1G19450 (Major facilitator superfamily protein)
- WRKY22 (WRKY family transcription factor)
- DFL2 (Auxin-responsive GH3 family protein)
- AT3G50900 (uncharacterized protein)
- MYB4 (myb domain protein 4)
- AT5G35735 (Auxin-responsive family protein)
- AT1G30700 (FAD-binding Berberine family protein)
- OMT1 (O-methyltransferase 1)
- AT1G25400 (uncharacterized protein)
- DHS1 (3-deoxy-D-arabino-heptulosonate 7-phosphate synthase 1)
- MYBR1 (myb domain protein r1)
- AT5G52810 (NAD(P)-binding Rossmann-fold superfamily protein)
- NPC3 (non-specific phospholipase C3)
- AT1G59910 (Actin-binding FH2 (formin homology 2) family protein)
- ZAT11 (C2H2 and C2HC zinc fingers superfamily protein)
- AT5G24760 (GroES-like zinc-binding dehydrogenase family protein)
- ATSDI1 (Tetratricopeptide repeat (TPR)-like superfamily protein)
- AT4G22470 (protease inhibitor/seed storage/lipid transfer protein (LTP) family protein)
- CER3 (Fatty acid hydroxylase superfamily)
- RDUF1 (zinc finger (C3HC4-type RING finger) family protein)
- AT1G35180 (TRAM, LAG1 and CLN8 (TLC) lipid-sensing domain containing protein)
- AT4G28400 (Protein phosphatase 2C family protein)
- AT3G04640 (glycine-rich protein)
- AT1G76360 (Protein kinase superfamily protein)
- AT5G58150 (Leucine-rich repeat protein kinase family protein)
- ATL6 (RING/U-box superfamily protein)
- HCD1 (3-hydroxyacyl-CoA dehydratase 1)
- ARGAH2 (Arginase/deacetylase superfamily protein)
- SPX1 (SPX domain-containing protein 1)
- B120 (S-locus lectin protein kinase family protein)
- AT1G07160 (Protein phosphatase 2C family protein)
- PLL4 (poltergeist like 4)
- PHI-1 (Phosphate-responsive 1 family protein)
- RING1 (RING/U-box superfamily protein)
- WES1 (Auxin-responsive GH3 family protein)
- AT4G25030 (Serine/Threonine-kinase)
- COBL2 (COBRA-like protein 2 precursor)
- STN1 (Nucleic acid-binding, OB-fold-like protein)
- NAC053 (NAC domain containing protein 53)
- AT1G11100 (SNF2 domain-containing protein / helicase domain-containing protein / zinc finger protein-like protein)
- WRKY17 (WRKY DNA-binding protein 17)
- RHL41 (C2H2-type zinc finger family protein)
- EXL4
- SRG3 (senescence-related gene 3)
- MSS3 (Calcium-binding EF-hand family protein)
- UCP5 (uncoupling protein 5)
- SULTR1;2 (sulfate transporter 1;2)
- EXLA1 (expansin-like A1)
- JR1 (Mannose-binding lectin superfamily protein)
- AT4G25830 (Uncharacterized protein family (UPF0497))
- EXO70H1 (exocyst subunit exo70 family protein H1)
- ERF4 (ethylene responsive element binding factor 4)
- KCS20 (3-ketoacyl-CoA synthase 20)
- AT5G05190 (hypothetical protein (DUF3133))
- DIC2 (dicarboxylate carrier 2)
- PBP1 (pinoid-binding protein 1)
- AT3G57450 (uncharacterized protein)
- MYB15 (myb domain protein 15)
- ADT5 (arogenate dehydratase 5)
- AT1G28600 (GDSL-like Lipase/Acylhydrolase superfamily protein)
- BAG1 (BCL-2-associated athanogene 1)
- AT4G30470 (NAD(P)-binding Rossmann-fold superfamily protein)
- PAL1 (PHE ammonia lyase 1)
- AT5G10750 (enhanced disease resistance-like protein (DUF1336))
- ATR2 (P450 reductase 2)
- CAF1a (Polynucleotidyl transferase, ribonuclease H-like superfamily protein)
- AT5G55620 (uncharacterized protein)
- AT1G78210 (alpha/beta-Hydrolases superfamily protein)
- PMT5 (polyol/monosaccharide transporter 5)
- WRKY11 (WRKY DNA-binding protein 11)
- EXO (Phosphate-responsive 1 family protein)
- RDUF2 (zinc finger (C3HC4-type RING finger) family protein)
- AT5G44390 (FAD-binding Berberine family protein)
- AT1G51820 (Leucine-rich repeat protein kinase family protein)
- AT5G26220 (ChaC-like family protein)
- DHNAT1 (Thioesterase superfamily protein)
- RABA1f (RAB GTPase homolog A1F)
- LOX4 (PLAT/LH2 domain-containing lipoxygenase family protein)
- AT2G42360 (RING/U-box superfamily protein)
- AT2G27660 (Cysteine/Histidine-rich C1 domain family protein)
- PSK2 (phytosulfokine 2 precursor)
- ZIP11 (zinc transporter 11 precursor)
- AT3G47540 (Chitinase family protein)
- SIP1A (small and basic intrinsic protein 1A)
- AT3G55470 (Calcium-dependent lipid-binding (CaLB domain) family protein)
- AT2G21520 (Sec14p-like phosphatidylinositol transfer family protein)
- KCS1 (3-ketoacyl-CoA synthase 1)
- PK1B (protein kinase 1B)
- AT3G19030 (transcription initiation factor TFIID subunit 1b-like protein)
- PAL2 (phenylalanine ammonia-lyase 2)
- LACS3 (AMP-dependent synthetase and ligase family protein)
- FRK1 (FLG22-induced receptor-like kinase 1)
- JAZ1 (jasmonate-zim-domain protein 1)
- STZ (salt tolerance zinc finger)
- CER2 (HXXXD-type acyl-transferase family protein)
- GLP5 (germin-like protein 5)
- TCH4 (Xyloglucan endotransglucosylase/hydrolase family protein)
- GSTU13 (glutathione S-transferase tau 13)
- ZF3 (zinc-finger protein 3)
- AT4G08850 (Leucine-rich repeat receptor-like protein kinase family protein)
- MKS1 (MAP kinase substrate 1)
- XTH18 (xyloglucan endotransglucosylase/hydrolase 18)
- TPX1 (thioredoxin-dependent peroxidase 1)
- GBF6 (G-box binding factor 6)
- AT2G39360 (Protein kinase superfamily protein)
- AT4G36500 (uncharacterized protein)
- AT3G56880 (VQ motif-containing protein)
- NRT2.6 (high affinity nitrate transporter 2.6)

Authors: Liming Lai and Xijin Ge
Collection: Literature
